Reaction: NADH (MNXM10) + 2-oxo-3-sulfanylpropanoate (MNXM1214) + 2 H(+) (MNXM1) = 3-mercaptolactic acid (MNXM739426) + NAD(+) (MNXM8)
Mass and charge balanced.
Compounds:
- NADH (MNXM10; chebi:57945), C21H27N7O14P2, charge -2, SMILES NC(=O)C1=CN([C@@H]2O[C@H](COP(=O)([O-])OP(=O)([O-])OC[C@H]3O[C@@H](N4C=NC5=C4N=CN=C5N)[C@H](O)[C@@H]3O)[C@@H](O)[C@H]2O)C=CC1
- 2-oxo-3-sulfanylpropanoate (MNXM1214; chebi:57678), C3H3O3S, charge -1, SMILES O=C([O-])C(=O)CS
- H(+) (MNXM1; mnx:PROTON), H, charge 1, SMILES [H+]
- 3-mercaptolactic acid (MNXM739426; chebi:28580), C3H6O3S, charge 0, SMILES O=C(O)[C@@H](O)CS
- NAD(+) (MNXM8; chebi:57540), C21H26N7O14P2, charge -1, SMILES NC(=O)C1=CC=C[N+]([C@@H]2O[C@H](COP(=O)([O-])OP(=O)([O-])OC[C@H]3O[C@@H](N4C=NC5=C4N=CN=C5N)[C@H](O)[C@@H]3O)[C@@H](O)[C@H]2O)=C1

The same reaction in each source database:
- BiGG: Nicotinamide adenine dinucleotide + 3-Mercaptolactate = H+ + Mercaptopyruvate + Nicotinamide adenine dinucleotide - reduced
- KEGG: 3-Mercaptolactate + NAD+ <=> Mercaptopyruvate + NADH + H+
- ModelSEED: NAD + 3-Mercaptolactate = NADH + H+ + Mercaptopyruvate
- VMH: Nicotinamide adenine dinucleotide + 3-Mercaptolactate => h + Nicotinamide adenine dinucleotide - reduced + 3-mercaptopyruvate

Names: 3-Mercaptolactate:NAD+ oxidoreductase irreversible; 3-mercaptolactate:NAD+ oxidoreductase; 3-Mercaptolactate:NAD+ oxidoreductase; R03104; L-lactate dehydrogenase
EC numbers: 1.1.1.27 (L-lactate dehydrogenase)
Source identifiers: BiGG MCLORi, KEGG R03104, ModelSEED rxn02228, VMH MCLOR
MetaNetX MNXR101419
